TXNL4A (thioredoxin-like 4A)
Signalling relations curated in SPIKE. Organism: Homo sapiens.

Member of: U5 snRNP (complex)
Interacts with: RHEBL1 (IP) [PMID 16189514]; CD2BP2 [PMID 15840814]